Pathway: L-methionine biosynthesis via salvage pathway
Organism: Geobacter metallireducens (strain ATCC 53774 / DSM 7210 / GS-15)

Class: Amino-acid biosynthesis

Sub-pathway: L-methionine from S-methyl-5-thio-alpha-D-ribose 1-phosphate
Step 1 of 6: Methylthioribose-1-phosphate isomerase, gene mtnA (Gmet_0072), UniProt Q39ZK3, EC 5.3.1.23
  5-(methylsulfanyl)-alpha-D-ribose 1-phosphate = 5-(methylsulfanyl)-D-ribulose 1-phosphate [RHEA:19989]
  Function: Catalyzes the interconversion of methylthioribose-1-phosphate (MTR-1-P) into methylthioribulose-1-phosphate (MTRu-1-P).
  Evidence for the pathway: by sequence model
